RHEA:36951: heptadecanoyl-CoA + 2 Fe(II)-[cytochrome b5] + O2 + 2 H(+) = (9Z)-heptadecenoyl-CoA + 2 Fe(III)-[cytochrome b5] + 2 H2O

Left side:
- heptadecanoyl-CoA [heptadecanoyl-CoA(4−)]: CHEBI:74307; formula C38H64N7O17P3S, charge -4; SMILES CCCCCCCCCCCCCCCCC(=O)SCCNC(=O)CCNC(=O)[C@H](O)C(C)(C)COP(=O)([O-])OP(=O)([O-])OC[C@H]1O[C@@H](n2cnc3c(N)ncnc32)[C@H](O)[C@@H]1OP(=O)([O-])[O-]
- O2 [dioxygen]: CHEBI:15379; formula O2, charge 0; SMILES O=O
- 2 x Fe(II)-[cytochrome b5]: GENERIC:10438; reactive part Fe(2+) (CHEBI:29033)
- 2 x H(+) [hydron]: CHEBI:15378; formula H, charge 1; SMILES [H+]
Right side:
- (9Z)-heptadecenoyl-CoA [(9Z)-heptadecenoyl-CoA(4−)]: CHEBI:74308; formula C38H62N7O17P3S, charge -4; SMILES CCCCCCC/C=C\CCCCCCCC(=O)SCCNC(=O)CCNC(=O)[C@H](O)C(C)(C)COP(=O)([O-])OP(=O)([O-])OC[C@H]1O[C@@H](n2cnc3c(N)ncnc32)[C@H](O)[C@@H]1OP(=O)([O-])[O-]
- 2 x Fe(III)-[cytochrome b5]: GENERIC:10439; reactive part Fe(3+) (CHEBI:29034)
- 2 x H2O [water]: CHEBI:15377; formula H2O, charge 0; SMILES O
Reaction SMILES (left to right): CCCCCCCCCCCCCCCCC(=O)SCCNC(=O)CCNC(=O)[C@H](O)C(C)(C)COP(=O)([O-])OP(=O)([O-])OC[C@H]1O[C@@H](N2C=NC3=C2N=CN=C3N)[C@H](O)[C@@H]1OP(=O)([O-])[O-].[Fe+2].[Fe+2].O=O.[H+].[H+]>>CCCCCCC/C=C\CCCCCCCC(=O)SCCNC(=O)CCNC(=O)[C@H](O)C(C)(C)COP(=O)([O-])OP(=O)([O-])OC[C@H]1O[C@@H](N2C=NC3=C2N=CN=C3N)[C@H](O)[C@@H]1OP(=O)([O-])[O-].[Fe+3].[Fe+3].[H]O[H].[H]O[H]
Status: approved, chemically balanced.

Enzymes curated in Swiss-Prot (3 proteins, 1 organisms):
- Caenorhabditis elegans: fat-5, Delta(9)-fatty-acid desaturase fat-5 (G5ED44; physiological direction left-to-right; experimental; PMID:10872837); fat-7, Delta(9)-fatty-acid desaturase fat-7 (G5EGH6; physiological direction left-to-right; experimental; PMID:10872837); fat-6, Delta(9)-fatty-acid desaturase fat-6 (G5EGN2; physiological direction left-to-right; experimental; PMID:10872837)

Literature: PMID:10872837
